OR5P2 (olfactory receptor, family 5, subfamily P, member 2)
Signalling relations curated in SPIKE. Organism: Homo sapiens.

Member of: Olfactory receptors-F5 (family)